Protein: GATA1 (GATA binding protein 1)
Species: Homo sapiens
Database: PhosphoSitePlus regulatory sites
Protein type: DNA-binding; Transcription factor
UniProt: P15976

Modified sites with a known effect (11):
- S26 phosphorylation: VDPALVSsTPESGVF | function: activity, induced | process: transcription, induced | note: enhances survivin expression | PMID 20101202
- K137 sumoylation: TSFLETLkTERLSPD | function: molecular association, regulation; intracellular localization | process: cell growth, inhibited; transcription, inhibited; transcription, altered | other binding: DNA (induced) | note: decreased expression of CSN5 and ZEB1 | PMID 20064464; 27821551; 35342335
- S161 phosphorylation: SSLPVPNsAYGGPDF | function: molecular association, regulation | process: carcinogenesis, induced; cell motility, induced | protein binding: HDAC3 (induced); HDAC4 (induced) | note: GATA1-HDAC3/4 complex induces EMT of breast cancer cells, inhibits E-cadherin and promotes fibronectin expression | PMID 25726523
- S187 phosphorylation: LNSAAYSsPKLRGTL | function: molecular association, regulation | process: carcinogenesis, induced; cell motility, induced | protein binding: HDAC3 (induced); HDAC4 (induced) | note: GATA1-HDAC3/4 complex induces EMT of breast cancer cells, inhibits E-cadherin and promotes fibronectin expression | PMID 25726523
- K245 acetylation: NRPLIRPkKRLIVSK | function: molecular association, regulation | process: transcription, altered | other binding: DNA (induced) | PMID 16888089
- K246 acetylation: RPLIRPKkRLIVSKR | function: molecular association, regulation | process: transcription, altered | other binding: DNA (induced) | PMID 16888089
- S310 phosphorylation: QTRNRKAsGKGKKKR | function: molecular association, regulation | process: cell growth, induced; cell differentiation, induced; transcription, induced; transcription, inhibited | protein binding: FOG1 (induced) | PMID 16107690; 26680303; 35580337
- K312 acetylation: RNRKASGkGKKKRGS | function: molecular association, regulation | process: transcription, altered | other binding: DNA (induced) | PMID 16888089
- K314 acetylation: RKASGKGkKKRGSSL | function: molecular association, regulation | process: transcription, altered | other binding: DNA (induced) | PMID 16888089
- K315 acetylation: KASGKGKkKRGSSLG | function: molecular association, regulation | process: transcription, altered | other binding: DNA (induced) | PMID 16888089
- K316 acetylation: ASGKGKKkRGSSLGG | function: molecular association, regulation | process: transcription, altered | other binding: DNA (induced) | PMID 16888089
